A KEGG ortholog group

[Pathways]
  Chemical carcinogenesis - receptor activation (map05207)

[Functional classification]
  KEGG Orthology (KO) > Brite Hierarchies > Protein families: genetic information processing > Transcription factors
  Transcription factors > Eukaryotic type > Zinc finger > Cys2His2 SP/KLF family and related proteins

Name of this ortholog: krueppel-like factor 5
KEGG ortholog K09206
Symbol: KLF5

[Genes in model organisms]
  Homo sapiens (human): KLF5
  Mus musculus (house mouse): Klf5
  Caenorhabditis elegans (nematode): klf-2
  Rattus norvegicus (rat): Klf5
  Danio rerio (zebrafish): klf5a, klf5b, klf5l

[References]
  Shi H et al. Isolation and characterization of a gene encoding human Kruppel-like factor 5 (IKLF): binding to the CAAT/GT box of the mouse lactoferrin gene promoter. Nucleic Acids Res 27:4807-15 (1999) doi:10.1093/nar/27.24.4807
  Suske G et al. Mammalian SP/KLF transcription factors: bring in the family. Genomics 85:551-6 (2005) doi:10.1016/j.ygeno.2005.01.005
